Pathway figure: Activation of the cholinergic anti-inflammatory pathway - Microglial cells activated by AB plaques/ongoing systemic inflammation increase the secretion of proinflammatory cytokines
Paper: Plasma acetylcholinesterase activity correlates with intracerebral β-amyloid load. A Alkalay, et al. Curr Alzheimer Res. ;10(1):48-56. PMC3768143, Figure 3
Candidate Homo sapiens genes, from OCR of the figure and alias matching: FGFR3, ACHE, ASS1

Caption: Activation of the cholinergic anti-inflammatory pathway - Microglial cells activated by Aβ plaques/ongoing systemic inflammation increase the secretion of proinflammatory cytokines. The cytokines activate the ‘cholinergic anti-inflammatory pathway’ which increases ACh release. As a response to increased ACh levels, AChE activity levels increase to dampen the effect.
